PGS1 (Homo sapiens): relations recorded in HumanCyc
These relations were computed from reaction records, so a cited paper may support only one of the underlying steps.

PGS1 catalyses a step that follows the step catalysed by ADPRM; CDS1 [PMID 9115637, 10799718]; CDS2 [PMID 3718705, 8380172, 9407135, 9889000, 14702039]; GDE1 [PMID 10760272, 12576545, 20797612]; GDPD1; GDPD2; GDPD4; GDPD5; GK [PMID 9719371, 10799718]; GK2 [PMID 10799718]; GK3; GK5; GPCPD1; GPD1 [PMID 3943520, 7772607, 10799718, 11385633, 16460752]; PCNA [PMID 9889000]; PROKR2 [PMID 9889000]; SLC37A1; TMEM230 [PMID 9889000].
PGS1 catalyses a step that precedes the step catalysed by CMPK1 [PMID 10462544, 10799718, 11912132]; CMPK2.